MNXR102489: Peptidyl-L-lysine exchange

Reaction: Peptidyl-L-lysine (MNXM12612) [side 1] = Peptidyl-L-lysine (MNXM12612) [side 2]
Mass and charge balanced. Transport between compartments.
Compounds:
- Peptidyl-L-lysine (MNXM12612; biggM:peplys), C7H13N3O2*2, charge 0, SMILES [*]NC(=O)[C@H](CCCCN)NC([*])=O

The same reaction in each source database:
- BiGG EX_peplys_e (Peptidyl-L-lysine exchange): Peptidyl-L-lysine [model boundary] = Peptidyl-L-lysine [extracellular]
- BiGG HMR_8023 (HMR 8023): Peptidyl-L-lysine [extracellular] = Peptidyl-L-lysine [cytosol]
- BiGG PEPLYStn (Peptide (lysine) nuclear transport via diffusion): Peptidyl-L-lysine [nucleus] = Peptidyl-L-lysine [extracellular]
